2,2-bis(4-hydroxyphenyl)-1,1,1-trichloroethane
Rattus norvegicus, Comparative Toxicogenomics Database, MeSH C404910

2,2-bis(4-hydroxyphenyl)-1,1,1-trichloroethane affects the expression of mRNA:
- Angptl4, Ank2, Asns, Atf5, Bhlhe40, Ccn2, Cd24, Cp, Dact1, Dixdc1, E2f8, Fcgr2b, Hivep1, Hivep2, Htra1, Igfbp5, Irf6, Itgb1, Kcnd2, Kif11, Kif15, Mad2l1, Man1a1, Msantd3, Nuf2, Rmdn3, Sdc1, Slc6a9, Slc7a3, Tas1r2, Tcn2 (PMID 19414516)

2,2-bis(4-hydroxyphenyl)-1,1,1-trichloroethane results in decreased activity of protein:
- Hsd11b1, Hsd11b2 (PMID 23333641)
- Cyp11a1 (PMID 16199348)
- Cyp17a1 (PMID 24451217)
- Cyp19a1 (PMID 22120136)
- Hsd17b3 (PMID 20522127)

2,2-bis(4-hydroxyphenyl)-1,1,1-trichloroethane results in increased expression of protein:
- Amh (PMID 17170213)
- Odc1 (PMID 3965923)

2,2-bis(4-hydroxyphenyl)-1,1,1-trichloroethane results in decreased expression of mRNA:
- Cyp11a1 (PMID 10684797)
- Cyp19a1 (PMID 22120136)

2,2-bis(4-hydroxyphenyl)-1,1,1-trichloroethane binds to protein:
- Ar (PMID 14565775)

2,2-bis(4-hydroxyphenyl)-1,1,1-trichloroethane affects the activity of protein:
- Cyp11a1 (PMID 15336722)

2,2-bis(4-hydroxyphenyl)-1,1,1-trichloroethane results in increased activity of protein:
- Nr1i3 (PMID 11353743)

2,2-bis(4-hydroxyphenyl)-1,1,1-trichloroethane results in increased expression of mRNA:
- Pgr (PMID 10774817)

Interactions in context:
- 2,2-bis(4-hydroxyphenyl)-1,1,1-trichloroethane affects the reaction [FSHB protein affects the expression of ACSBG1 mRNA] (PMID 19414516)
- 2,2-bis(4-hydroxyphenyl)-1,1,1-trichloroethane affects the reaction [FSHB protein affects the expression of ADAMTS5 mRNA] (PMID 19414516)
- 2,2-bis(4-hydroxyphenyl)-1,1,1-trichloroethane affects the reaction [Cyclic AMP affects the expression of AHCYL1 mRNA] (PMID 19414516)
- 2,2-bis(4-hydroxyphenyl)-1,1,1-trichloroethane affects the reaction [FSHB protein affects the expression of AHCYL1 mRNA] (PMID 19414516)
- 2,2-bis(4-hydroxyphenyl)-1,1,1-trichloroethane affects the reaction [FSHB protein affects the expression of AKR1C18 mRNA] (PMID 19414516)
- 2,2-bis(4-hydroxyphenyl)-1,1,1-trichloroethane affects the reaction [FSHB protein affects the expression of AKR1CL mRNA] (PMID 19414516)
- 2,2-bis(4-hydroxyphenyl)-1,1,1-trichloroethane affects the reaction [Cyclic AMP affects the expression of ANGPTL4 mRNA] (PMID 19414516)
- 2,2-bis(4-hydroxyphenyl)-1,1,1-trichloroethane affects the reaction [FSHB protein affects the expression of ANGPTL4 mRNA] (PMID 19414516)
- 2,2-bis(4-hydroxyphenyl)-1,1,1-trichloroethane affects the reaction [Cyclic AMP affects the expression of ANK2 mRNA] (PMID 19414516)
- 2,2-bis(4-hydroxyphenyl)-1,1,1-trichloroethane affects the reaction [FSHB protein affects the expression of ANK2 mRNA] (PMID 19414516)
- 2,2-bis(4-hydroxyphenyl)-1,1,1-trichloroethane affects the reaction [Cyclic AMP affects the expression of ARMH4 mRNA] (PMID 19414516)
- 2,2-bis(4-hydroxyphenyl)-1,1,1-trichloroethane affects the reaction [FSHB protein affects the expression of ARMH4 mRNA] (PMID 19414516)
- 2,2-bis(4-hydroxyphenyl)-1,1,1-trichloroethane affects the reaction [Cyclic AMP affects the expression of ATF5 mRNA] (PMID 19414516)
- 2,2-bis(4-hydroxyphenyl)-1,1,1-trichloroethane affects the reaction [FSHB protein affects the expression of ATF5 mRNA] (PMID 19414516)
- 2,2-bis(4-hydroxyphenyl)-1,1,1-trichloroethane affects the reaction [Cyclic AMP affects the expression of C13H1ORF115 mRNA] (PMID 19414516)
- 2,2-bis(4-hydroxyphenyl)-1,1,1-trichloroethane affects the reaction [FSHB protein affects the expression of C13H1ORF115 mRNA] (PMID 19414516)
- 2,2-bis(4-hydroxyphenyl)-1,1,1-trichloroethane affects the reaction [Cyclic AMP affects the expression of C1QTNF5 mRNA] (PMID 19414516)
- 2,2-bis(4-hydroxyphenyl)-1,1,1-trichloroethane affects the reaction [FSHB protein affects the expression of C1QTNF5 mRNA] (PMID 19414516)
- 2,2-bis(4-hydroxyphenyl)-1,1,1-trichloroethane affects the reaction [FSHB protein affects the expression of CA3 mRNA] (PMID 19414516)
- 2,2-bis(4-hydroxyphenyl)-1,1,1-trichloroethane affects the reaction [FSHB protein affects the expression of CASP12 mRNA] (PMID 19414516)
- 2,2-bis(4-hydroxyphenyl)-1,1,1-trichloroethane affects the reaction [FSHB protein affects the expression of CASP4 mRNA] (PMID 19414516)
- 2,2-bis(4-hydroxyphenyl)-1,1,1-trichloroethane affects the reaction [Cyclic AMP affects the expression of CCN2 mRNA] (PMID 19414516)
- 2,2-bis(4-hydroxyphenyl)-1,1,1-trichloroethane affects the reaction [FSHB protein affects the expression of CCN2 mRNA] (PMID 19414516)
- 2,2-bis(4-hydroxyphenyl)-1,1,1-trichloroethane affects the reaction [FSHB protein affects the expression of CEBPA mRNA] (PMID 19414516)
- 2,2-bis(4-hydroxyphenyl)-1,1,1-trichloroethane inhibits the reaction [CGB3 protein results in increased activity of CYP11A1 protein] (PMID 21664964)
- 2,2-bis(4-hydroxyphenyl)-1,1,1-trichloroethane inhibits the reaction [CGB3 protein results in increased chemical synthesis of Progesterone] (PMID 21664964)
- 2,2-bis(4-hydroxyphenyl)-1,1,1-trichloroethane affects the reaction [Cyclic AMP affects the expression of CHSY1 mRNA] (PMID 19414516)
- 2,2-bis(4-hydroxyphenyl)-1,1,1-trichloroethane affects the reaction [FSHB protein affects the expression of CHSY1 mRNA] (PMID 19414516)
- 2,2-bis(4-hydroxyphenyl)-1,1,1-trichloroethane affects the reaction [Cyclic AMP affects the expression of CP mRNA] (PMID 19414516)
- 2,2-bis(4-hydroxyphenyl)-1,1,1-trichloroethane affects the reaction [FSHB protein affects the expression of CP mRNA] (PMID 19414516)
- 2,2-bis(4-hydroxyphenyl)-1,1,1-trichloroethane affects the reaction [Cyclic AMP affects the expression of CSTB mRNA] (PMID 19414516)
- 2,2-bis(4-hydroxyphenyl)-1,1,1-trichloroethane affects the reaction [FSHB protein affects the expression of CSTB mRNA] (PMID 19414516)
- 2,2-bis(4-hydroxyphenyl)-1,1,1-trichloroethane affects the reaction [Cyclic AMP affects the expression of CTSA mRNA] (PMID 19414516)
- 2,2-bis(4-hydroxyphenyl)-1,1,1-trichloroethane affects the reaction [FSHB protein affects the expression of CTSA mRNA] (PMID 19414516)
- 2,2-bis(4-hydroxyphenyl)-1,1,1-trichloroethane inhibits the reaction [8-Bromo Cyclic Adenosine Monophosphate results in increased activity of CYP11A1 protein] (PMID 21664964)
- 2,2-bis(4-hydroxyphenyl)-1,1,1-trichloroethane inhibits the reaction [FSHB protein results in increased expression of CYP11A1 mRNA] (PMID 16737795, 19414516)
- [2,2-bis(4-hydroxyphenyl)-1,1,1-trichloroethane results in decreased activity of CYP11A1 protein] which results in decreased chemical synthesis of Progesterone (PMID 21664964)
- 2,2-bis(4-hydroxyphenyl)-1,1,1-trichloroethane inhibits the reaction [FSHB protein results in increased expression of CYP19A1 mRNA] (PMID 16737795, 19414516)
- 2,2-bis(4-hydroxyphenyl)-1,1,1-trichloroethane affects the reaction [Cyclic AMP affects the expression of DAP mRNA] (PMID 19414516)
- 2,2-bis(4-hydroxyphenyl)-1,1,1-trichloroethane affects the reaction [FSHB protein affects the expression of DAP mRNA] (PMID 19414516)
- 2,2-bis(4-hydroxyphenyl)-1,1,1-trichloroethane affects the reaction [FSHB protein affects the expression of DDIT3 mRNA] (PMID 19414516)
- 2,2-bis(4-hydroxyphenyl)-1,1,1-trichloroethane affects the reaction [FSHB protein affects the expression of DDIT4 mRNA] (PMID 19414516)
- 2,2-bis(4-hydroxyphenyl)-1,1,1-trichloroethane affects the reaction [Cyclic AMP affects the expression of DDT mRNA] (PMID 19414516)
- 2,2-bis(4-hydroxyphenyl)-1,1,1-trichloroethane affects the reaction [FSHB protein affects the expression of DDT mRNA] (PMID 19414516)
- 2,2-bis(4-hydroxyphenyl)-1,1,1-trichloroethane affects the reaction [FSHB protein affects the expression of EGFR mRNA] (PMID 19414516)
- 2,2-bis(4-hydroxyphenyl)-1,1,1-trichloroethane affects the reaction [Cyclic AMP affects the expression of EHD2 mRNA] (PMID 19414516)
- 2,2-bis(4-hydroxyphenyl)-1,1,1-trichloroethane affects the reaction [FSHB protein affects the expression of EHD2 mRNA] (PMID 19414516)
- 2,2-bis(4-hydroxyphenyl)-1,1,1-trichloroethane affects the reaction [Cyclic AMP affects the expression of ENDOD1 mRNA] (PMID 19414516)
- 2,2-bis(4-hydroxyphenyl)-1,1,1-trichloroethane affects the reaction [FSHB protein affects the expression of ENDOD1 mRNA] (PMID 19414516)
- 2,2-bis(4-hydroxyphenyl)-1,1,1-trichloroethane affects the reaction [Cyclic AMP affects the expression of ENO2 mRNA] (PMID 19414516)
- 2,2-bis(4-hydroxyphenyl)-1,1,1-trichloroethane affects the reaction [FSHB protein affects the expression of ENO2 mRNA] (PMID 19414516)
- 2,2-bis(4-hydroxyphenyl)-1,1,1-trichloroethane binds to and results in increased activity of ESR1 protein (PMID 10579340)
- 2,2-bis(4-hydroxyphenyl)-1,1,1-trichloroethane inhibits the reaction [FSHB protein results in increased expression of ESR1 mRNA] (PMID 25549949)
- 2,2-bis(4-hydroxyphenyl)-1,1,1-trichloroethane binds to and results in decreased activity of ESR2 protein (PMID 10579340)
- 2,2-bis(4-hydroxyphenyl)-1,1,1-trichloroethane inhibits the reaction [FSHB protein results in increased expression of ESR2 mRNA] (PMID 25549949)
- 2,2-bis(4-hydroxyphenyl)-1,1,1-trichloroethane inhibits the reaction [FSHB protein results in increased expression of ESR2 protein] (PMID 25549949)
- 2,2-bis(4-hydroxyphenyl)-1,1,1-trichloroethane affects the reaction [FSHB protein affects the expression of FABP6 mRNA] (PMID 19414516)
- 2,2-bis(4-hydroxyphenyl)-1,1,1-trichloroethane affects the reaction [Cyclic AMP affects the expression of FAM20C mRNA] (PMID 19414516)
- 2,2-bis(4-hydroxyphenyl)-1,1,1-trichloroethane affects the reaction [FSHB protein affects the expression of FAM20C mRNA] (PMID 19414516)
- 2,2-bis(4-hydroxyphenyl)-1,1,1-trichloroethane affects the reaction [Cyclic AMP affects the expression of FCGR3 mRNA] (PMID 19414516)
- 2,2-bis(4-hydroxyphenyl)-1,1,1-trichloroethane affects the reaction [FSHB protein affects the expression of FCGR3 mRNA] (PMID 19414516)
- 2,2-bis(4-hydroxyphenyl)-1,1,1-trichloroethane affects the reaction [FSHB protein affects the expression of FDXR mRNA] (PMID 19414516)
- 2,2-bis(4-hydroxyphenyl)-1,1,1-trichloroethane affects the reaction [Cyclic AMP affects the expression of FIG4 mRNA] (PMID 19414516)
- 2,2-bis(4-hydroxyphenyl)-1,1,1-trichloroethane affects the reaction [FSHB protein affects the expression of FIG4 mRNA] (PMID 19414516)
- 2,2-bis(4-hydroxyphenyl)-1,1,1-trichloroethane affects the reaction [FSHB protein affects the expression of GABPB1 mRNA] (PMID 19414516)
- 2,2-bis(4-hydroxyphenyl)-1,1,1-trichloroethane affects the reaction [FSHB protein affects the expression of GBP2 mRNA] (PMID 19414516)
- 2,2-bis(4-hydroxyphenyl)-1,1,1-trichloroethane affects the reaction [FSHB protein affects the expression of GLIPR2 mRNA] (PMID 19414516)
- 2,2-bis(4-hydroxyphenyl)-1,1,1-trichloroethane affects the reaction [FSHB protein affects the expression of GPC3 mRNA] (PMID 19414516)
- 2,2-bis(4-hydroxyphenyl)-1,1,1-trichloroethane affects the reaction [FSHB protein affects the expression of GREB1L mRNA] (PMID 19414516)
- 2,2-bis(4-hydroxyphenyl)-1,1,1-trichloroethane affects the reaction [FSHB protein affects the expression of GREM1 mRNA] (PMID 19414516)
- 2,2-bis(4-hydroxyphenyl)-1,1,1-trichloroethane affects the reaction [FSHB protein affects the expression of GRN mRNA] (PMID 19414516)
- 2,2-bis(4-hydroxyphenyl)-1,1,1-trichloroethane affects the reaction [FSHB protein affects the expression of GTPBP2 mRNA] (PMID 19414516)
- 2,2-bis(4-hydroxyphenyl)-1,1,1-trichloroethane affects the reaction [FSHB protein affects the expression of GYPC mRNA] (PMID 19414516)
- 2,2-bis(4-hydroxyphenyl)-1,1,1-trichloroethane affects the reaction [FSHB protein affects the expression of H2BC21 mRNA] (PMID 19414516)
- 2,2-bis(4-hydroxyphenyl)-1,1,1-trichloroethane affects the reaction [FSHB protein affects the expression of HDAC2 mRNA] (PMID 19414516)
- 2,2-bis(4-hydroxyphenyl)-1,1,1-trichloroethane affects the reaction [FSHB protein affects the expression of HIVEP2 mRNA] (PMID 19414516)
- 2,2-bis(4-hydroxyphenyl)-1,1,1-trichloroethane affects the reaction [FSHB protein affects the expression of HSD11B1 mRNA] (PMID 19414516)
- 2,2-bis(4-hydroxyphenyl)-1,1,1-trichloroethane affects the reaction [FSHB protein affects the expression of HSD17B7 mRNA] (PMID 19414516)
- 2,2-bis(4-hydroxyphenyl)-1,1,1-trichloroethane affects the reaction [FSHB protein affects the expression of HSD3B1 mRNA] (PMID 19414516)
- 2,2-bis(4-hydroxyphenyl)-1,1,1-trichloroethane affects the reaction [FSHB protein affects the expression of HTRA1 mRNA] (PMID 19414516)
- 2,2-bis(4-hydroxyphenyl)-1,1,1-trichloroethane affects the reaction [FSHB protein affects the expression of IER3 mRNA] (PMID 19414516)
- 2,2-bis(4-hydroxyphenyl)-1,1,1-trichloroethane affects the reaction [FSHB protein affects the expression of IGF1 mRNA] (PMID 19414516)
- 2,2-bis(4-hydroxyphenyl)-1,1,1-trichloroethane affects the reaction [FSHB protein affects the expression of IGFBP1 mRNA] (PMID 19414516)
- 2,2-bis(4-hydroxyphenyl)-1,1,1-trichloroethane affects the reaction [FSHB protein affects the expression of IGFBP5 mRNA] (PMID 19414516)
- 2,2-bis(4-hydroxyphenyl)-1,1,1-trichloroethane affects the reaction [FSHB protein affects the expression of IL17RE mRNA] (PMID 19414516)
- 2,2-bis(4-hydroxyphenyl)-1,1,1-trichloroethane affects the reaction [FSHB protein affects the expression of INHA mRNA] (PMID 19414516)
- 2,2-bis(4-hydroxyphenyl)-1,1,1-trichloroethane affects the reaction [FSHB protein affects the expression of INHBA mRNA] (PMID 19414516)
- 2,2-bis(4-hydroxyphenyl)-1,1,1-trichloroethane affects the reaction [FSHB protein affects the expression of IQGAP1 mRNA] (PMID 19414516)
- 2,2-bis(4-hydroxyphenyl)-1,1,1-trichloroethane affects the reaction [FSHB protein affects the expression of IRF6 mRNA] (PMID 19414516)
- 2,2-bis(4-hydroxyphenyl)-1,1,1-trichloroethane affects the reaction [FSHB protein affects the expression of ITGB1 mRNA] (PMID 19414516)
- 2,2-bis(4-hydroxyphenyl)-1,1,1-trichloroethane affects the reaction [FSHB protein affects the expression of KCND2 mRNA] (PMID 19414516)
- 2,2-bis(4-hydroxyphenyl)-1,1,1-trichloroethane affects the reaction [FSHB protein affects the expression of KIF15 mRNA] (PMID 19414516)
- 2,2-bis(4-hydroxyphenyl)-1,1,1-trichloroethane affects the reaction [FSHB protein affects the expression of KITLG mRNA] (PMID 19414516)
- 2,2-bis(4-hydroxyphenyl)-1,1,1-trichloroethane affects the reaction [FSHB protein affects the expression of LAMP1 mRNA] (PMID 19414516)
- 2,2-bis(4-hydroxyphenyl)-1,1,1-trichloroethane affects the reaction [FSHB protein affects the expression of LMNA mRNA] (PMID 19414516)
- 2,2-bis(4-hydroxyphenyl)-1,1,1-trichloroethane affects the reaction [FSHB protein affects the expression of LURAP1L mRNA] (PMID 19414516)
- 2,2-bis(4-hydroxyphenyl)-1,1,1-trichloroethane affects the reaction [FSHB protein affects the expression of MAN1A mRNA] (PMID 19414516)
- 2,2-bis(4-hydroxyphenyl)-1,1,1-trichloroethane affects the reaction [FSHB protein affects the expression of MRAP mRNA] (PMID 19414516)
- 2,2-bis(4-hydroxyphenyl)-1,1,1-trichloroethane affects the reaction [FSHB protein affects the expression of MSANTD3 mRNA] (PMID 19414516)
- 2,2-bis(4-hydroxyphenyl)-1,1,1-trichloroethane affects the reaction [FSHB protein affects the expression of NPL mRNA] (PMID 19414516)
- 2,2-bis(4-hydroxyphenyl)-1,1,1-trichloroethane affects the reaction [FSHB protein affects the expression of NR0B1 mRNA] (PMID 19414516)
- 2,2-bis(4-hydroxyphenyl)-1,1,1-trichloroethane affects the reaction [FSHB protein affects the expression of NR5A1 mRNA] (PMID 19414516)
- 2,2-bis(4-hydroxyphenyl)-1,1,1-trichloroethane affects the reaction [FSHB protein affects the expression of NR5A2 mRNA] (PMID 19414516)
- 2,2-bis(4-hydroxyphenyl)-1,1,1-trichloroethane affects the reaction [FSHB protein affects the expression of NTAN1 mRNA] (PMID 19414516)
- 2,2-bis(4-hydroxyphenyl)-1,1,1-trichloroethane affects the reaction [FSHB protein affects the expression of OS9 mRNA] (PMID 19414516)
- 2,2-bis(4-hydroxyphenyl)-1,1,1-trichloroethane affects the reaction [FSHB protein affects the expression of PDCD4 mRNA] (PMID 19414516)
- 2,2-bis(4-hydroxyphenyl)-1,1,1-trichloroethane affects the reaction [FSHB protein affects the expression of PFN2 mRNA] (PMID 19414516)
- 2,2-bis(4-hydroxyphenyl)-1,1,1-trichloroethane affects the reaction [FSHB protein affects the expression of PGR mRNA] (PMID 19414516)
- 2,2-bis(4-hydroxyphenyl)-1,1,1-trichloroethane affects the reaction [FSHB protein affects the expression of PLA2G1B mRNA] (PMID 19414516)
- 2,2-bis(4-hydroxyphenyl)-1,1,1-trichloroethane affects the reaction [FSHB protein affects the expression of PPP1R14B mRNA] (PMID 19414516)
- 2,2-bis(4-hydroxyphenyl)-1,1,1-trichloroethane affects the reaction [FSHB protein affects the expression of PRLR mRNA] (PMID 19414516)
- 2,2-bis(4-hydroxyphenyl)-1,1,1-trichloroethane affects the reaction [FSHB protein affects the expression of PTGIS mRNA] (PMID 19414516)
- 2,2-bis(4-hydroxyphenyl)-1,1,1-trichloroethane affects the reaction [FSHB protein affects the expression of RAB3B mRNA] (PMID 19414516)
- 2,2-bis(4-hydroxyphenyl)-1,1,1-trichloroethane affects the reaction [FSHB protein affects the expression of RASD1 mRNA] (PMID 19414516)
- 2,2-bis(4-hydroxyphenyl)-1,1,1-trichloroethane affects the reaction [FSHB protein affects the expression of RBM12 mRNA] (PMID 19414516)
- 2,2-bis(4-hydroxyphenyl)-1,1,1-trichloroethane affects the reaction [FSHB protein affects the expression of RGL1 mRNA] (PMID 19414516)
- 2,2-bis(4-hydroxyphenyl)-1,1,1-trichloroethane affects the reaction [FSHB protein affects the expression of RMDN3 mRNA] (PMID 19414516)
- 2,2-bis(4-hydroxyphenyl)-1,1,1-trichloroethane affects the reaction [FSHB protein affects the expression of SDC1 mRNA] (PMID 19414516)
- 2,2-bis(4-hydroxyphenyl)-1,1,1-trichloroethane affects the reaction [FSHB protein affects the expression of SIK1 mRNA] (PMID 19414516)
- 2,2-bis(4-hydroxyphenyl)-1,1,1-trichloroethane affects the reaction [FSHB protein affects the expression of SMOC2 mRNA] (PMID 19414516)
- 2,2-bis(4-hydroxyphenyl)-1,1,1-trichloroethane affects the reaction [FSHB protein affects the expression of SNX33 mRNA] (PMID 19414516)
- 2,2-bis(4-hydroxyphenyl)-1,1,1-trichloroethane affects the reaction [FSHB protein affects the expression of ST6GAL2 mRNA] (PMID 19414516)
- 2,2-bis(4-hydroxyphenyl)-1,1,1-trichloroethane affects the reaction [FSHB protein affects the expression of STMN4 mRNA] (PMID 19414516)
- 2,2-bis(4-hydroxyphenyl)-1,1,1-trichloroethane affects the reaction [FSHB protein affects the expression of TAS1R2 mRNA] (PMID 19414516)
- 2,2-bis(4-hydroxyphenyl)-1,1,1-trichloroethane affects the reaction [FSHB protein affects the expression of TAX1BP1 mRNA] (PMID 19414516)
- 2,2-bis(4-hydroxyphenyl)-1,1,1-trichloroethane affects the reaction [FSHB protein affects the expression of TEX14 mRNA] (PMID 19414516)
- 2,2-bis(4-hydroxyphenyl)-1,1,1-trichloroethane affects the reaction [FSHB protein affects the expression of TGFB2 mRNA] (PMID 19414516)
- 2,2-bis(4-hydroxyphenyl)-1,1,1-trichloroethane affects the reaction [FSHB protein affects the expression of TGFB3 mRNA] (PMID 19414516)
- 2,2-bis(4-hydroxyphenyl)-1,1,1-trichloroethane affects the reaction [FSHB protein affects the expression of TMSB15B2 mRNA] (PMID 19414516)
- 2,2-bis(4-hydroxyphenyl)-1,1,1-trichloroethane affects the reaction [FSHB protein affects the expression of TMTC4 mRNA] (PMID 19414516)
- 2,2-bis(4-hydroxyphenyl)-1,1,1-trichloroethane affects the reaction [FSHB protein affects the expression of TNFRSF11B mRNA] (PMID 19414516)
- 2,2-bis(4-hydroxyphenyl)-1,1,1-trichloroethane affects the reaction [FSHB protein affects the expression of TTC6 mRNA] (PMID 19414516)
- 2,2-bis(4-hydroxyphenyl)-1,1,1-trichloroethane affects the reaction [FSHB protein affects the expression of UBA5 mRNA] (PMID 19414516)
- 2,2-bis(4-hydroxyphenyl)-1,1,1-trichloroethane affects the reaction [FSHB protein affects the expression of VASH1 mRNA] (PMID 19414516)
- 2,2-bis(4-hydroxyphenyl)-1,1,1-trichloroethane affects the reaction [FSHB protein affects the expression of VASH2 mRNA] (PMID 19414516)
- 2,2-bis(4-hydroxyphenyl)-1,1,1-trichloroethane affects the reaction [FSHB protein affects the expression of VAT1 mRNA] (PMID 19414516)
- 2,2-bis(4-hydroxyphenyl)-1,1,1-trichloroethane inhibits the reaction [FSHB protein results in increased abundance of Cyclic AMP] (PMID 25549949)
- 2,2-bis(4-hydroxyphenyl)-1,1,1-trichloroethane inhibits the reaction [FSHB protein results in increased abundance of Estradiol] (PMID 16737795)
- 2,2-bis(4-hydroxyphenyl)-1,1,1-trichloroethane inhibits the reaction [FSHB protein results in increased abundance of Progesterone] (PMID 16737795)
- 2,2-bis(4-hydroxyphenyl)-1,1,1-trichloroethane inhibits the reaction [FSHB protein results in increased expression of HSD3B1 mRNA] (PMID 16737795)
- 2,2-bis(4-hydroxyphenyl)-1,1,1-trichloroethane inhibits the reaction [FSHB protein results in increased expression of LHCGR mRNA] (PMID 19414516)
- 2,2-bis(4-hydroxyphenyl)-1,1,1-trichloroethane inhibits the reaction [FSHB protein results in increased secretion of Estradiol] (PMID 25549949)
- 2,2-bis(4-hydroxyphenyl)-1,1,1-trichloroethane affects the reaction [Cyclic AMP affects the expression of GABPB1 mRNA] (PMID 19414516)
- 2,2-bis(4-hydroxyphenyl)-1,1,1-trichloroethane affects the reaction [Cyclic AMP affects the expression of GBP2 mRNA] (PMID 19414516)
- 2,2-bis(4-hydroxyphenyl)-1,1,1-trichloroethane affects the reaction [Cyclic AMP affects the expression of GLIPR2 mRNA] (PMID 19414516)
- 2,2-bis(4-hydroxyphenyl)-1,1,1-trichloroethane affects the reaction [Cyclic AMP affects the expression of GPC3 mRNA] (PMID 19414516)
- 2,2-bis(4-hydroxyphenyl)-1,1,1-trichloroethane affects the reaction [Cyclic AMP affects the expression of GREB1L mRNA] (PMID 19414516)
- 2,2-bis(4-hydroxyphenyl)-1,1,1-trichloroethane affects the reaction [Cyclic AMP affects the expression of GRN mRNA] (PMID 19414516)
- 2,2-bis(4-hydroxyphenyl)-1,1,1-trichloroethane affects the reaction [Cyclic AMP affects the expression of GTPBP2 mRNA] (PMID 19414516)
- 2,2-bis(4-hydroxyphenyl)-1,1,1-trichloroethane affects the reaction [Cyclic AMP affects the expression of GYPC mRNA] (PMID 19414516)
- 2,2-bis(4-hydroxyphenyl)-1,1,1-trichloroethane affects the reaction [Cyclic AMP affects the expression of H2BC21 mRNA] (PMID 19414516)
- 2,2-bis(4-hydroxyphenyl)-1,1,1-trichloroethane affects the reaction [Cyclic AMP affects the expression of HDAC2 mRNA] (PMID 19414516)
- 2,2-bis(4-hydroxyphenyl)-1,1,1-trichloroethane affects the reaction [Cyclic AMP affects the expression of HIVEP2 mRNA] (PMID 19414516)
- NADP analog inhibits the reaction [2,2-bis(4-hydroxyphenyl)-1,1,1-trichloroethane results in decreased activity of HSD17B3 protein] (PMID 20522127)
- 2,2-bis(4-hydroxyphenyl)-1,1,1-trichloroethane affects the reaction [Cyclic AMP affects the expression of HTRA1 mRNA] (PMID 19414516)
- 2,2-bis(4-hydroxyphenyl)-1,1,1-trichloroethane affects the reaction [Cyclic AMP affects the expression of IER3 mRNA] (PMID 19414516)
- 2,2-bis(4-hydroxyphenyl)-1,1,1-trichloroethane affects the reaction [Cyclic AMP affects the expression of IGFBP5 mRNA] (PMID 19414516)
- 2,2-bis(4-hydroxyphenyl)-1,1,1-trichloroethane affects the reaction [Cyclic AMP affects the expression of IL17RE mRNA] (PMID 19414516)
- 2,2-bis(4-hydroxyphenyl)-1,1,1-trichloroethane affects the reaction [Cyclic AMP affects the expression of IQGAP1 mRNA] (PMID 19414516)
- 2,2-bis(4-hydroxyphenyl)-1,1,1-trichloroethane affects the reaction [Cyclic AMP affects the expression of IRF6 mRNA] (PMID 19414516)
- 2,2-bis(4-hydroxyphenyl)-1,1,1-trichloroethane affects the reaction [Cyclic AMP affects the expression of ITGB1 mRNA] (PMID 19414516)
- 2,2-bis(4-hydroxyphenyl)-1,1,1-trichloroethane affects the reaction [Cyclic AMP affects the expression of KCND2 mRNA] (PMID 19414516)
- 2,2-bis(4-hydroxyphenyl)-1,1,1-trichloroethane affects the reaction [Cyclic AMP affects the expression of KIF15 mRNA] (PMID 19414516)
- 2,2-bis(4-hydroxyphenyl)-1,1,1-trichloroethane affects the reaction [Cyclic AMP affects the expression of LAMP1 mRNA] (PMID 19414516)
- 2,2-bis(4-hydroxyphenyl)-1,1,1-trichloroethane inhibits the reaction [LHB protein results in increased secretion of Androstane-3,17-diol] (PMID 24451217)
- 2,2-bis(4-hydroxyphenyl)-1,1,1-trichloroethane inhibits the reaction [LHB protein results in increased secretion of Testosterone] (PMID 24451217)
- 2,2-bis(4-hydroxyphenyl)-1,1,1-trichloroethane affects the reaction [Cyclic AMP affects the expression of LMNA mRNA] (PMID 19414516)
- 2,2-bis(4-hydroxyphenyl)-1,1,1-trichloroethane affects the reaction [Cyclic AMP affects the expression of LURAP1L mRNA] (PMID 19414516)
- 2,2-bis(4-hydroxyphenyl)-1,1,1-trichloroethane affects the reaction [Cyclic AMP affects the expression of MAN1A mRNA] (PMID 19414516)
- 2,2-bis(4-hydroxyphenyl)-1,1,1-trichloroethane affects the reaction [Cyclic AMP affects the expression of MSANTD3 mRNA] (PMID 19414516)
- 2,2-bis(4-hydroxyphenyl)-1,1,1-trichloroethane affects the reaction [Cyclic AMP affects the expression of NPL mRNA] (PMID 19414516)
- 2,2-bis(4-hydroxyphenyl)-1,1,1-trichloroethane affects the reaction [Cyclic AMP affects the expression of NTAN1 mRNA] (PMID 19414516)
- 2,2-bis(4-hydroxyphenyl)-1,1,1-trichloroethane affects the reaction [Cyclic AMP affects the expression of OS9 mRNA] (PMID 19414516)
- 2,2-bis(4-hydroxyphenyl)-1,1,1-trichloroethane affects the reaction [Cyclic AMP affects the expression of PFN2 mRNA] (PMID 19414516)
- 2,2-bis(4-hydroxyphenyl)-1,1,1-trichloroethane affects the reaction [Cyclic AMP affects the expression of PPP1R14B mRNA] (PMID 19414516)
- 2,2-bis(4-hydroxyphenyl)-1,1,1-trichloroethane affects the reaction [Cyclic AMP affects the expression of RAB3B mRNA] (PMID 19414516)
- 2,2-bis(4-hydroxyphenyl)-1,1,1-trichloroethane affects the reaction [Cyclic AMP affects the expression of RBM12 mRNA] (PMID 19414516)
- 2,2-bis(4-hydroxyphenyl)-1,1,1-trichloroethane affects the reaction [Cyclic AMP affects the expression of RGL1 mRNA] (PMID 19414516)
- 2,2-bis(4-hydroxyphenyl)-1,1,1-trichloroethane affects the reaction [Cyclic AMP affects the expression of RMDN3 mRNA] (PMID 19414516)
- 2,2-bis(4-hydroxyphenyl)-1,1,1-trichloroethane affects the reaction [Cyclic AMP affects the expression of SDC1 mRNA] (PMID 19414516)
- 2,2-bis(4-hydroxyphenyl)-1,1,1-trichloroethane affects the reaction [Cyclic AMP affects the expression of SMOC2 mRNA] (PMID 19414516)
- 2,2-bis(4-hydroxyphenyl)-1,1,1-trichloroethane affects the reaction [Cyclic AMP affects the expression of SNX33 mRNA] (PMID 19414516)
- 2,2-bis(4-hydroxyphenyl)-1,1,1-trichloroethane affects the reaction [Cyclic AMP affects the expression of ST6GAL2 mRNA] (PMID 19414516)
- 2,2-bis(4-hydroxyphenyl)-1,1,1-trichloroethane affects the reaction [Cyclic AMP affects the expression of TAS1R2 mRNA] (PMID 19414516)
- 2,2-bis(4-hydroxyphenyl)-1,1,1-trichloroethane affects the reaction [Cyclic AMP affects the expression of TAX1BP1 mRNA] (PMID 19414516)
- 2,2-bis(4-hydroxyphenyl)-1,1,1-trichloroethane affects the reaction [Cyclic AMP affects the expression of TEX14 mRNA] (PMID 19414516)
- 2,2-bis(4-hydroxyphenyl)-1,1,1-trichloroethane affects the reaction [Cyclic AMP affects the expression of TMSB15B2 mRNA] (PMID 19414516)
- 2,2-bis(4-hydroxyphenyl)-1,1,1-trichloroethane affects the reaction [Cyclic AMP affects the expression of TMTC4 mRNA] (PMID 19414516)
- 2,2-bis(4-hydroxyphenyl)-1,1,1-trichloroethane affects the reaction [Cyclic AMP affects the expression of TTC6 mRNA] (PMID 19414516)
- 2,2-bis(4-hydroxyphenyl)-1,1,1-trichloroethane affects the reaction [Cyclic AMP affects the expression of UBA5 mRNA] (PMID 19414516)
- 2,2-bis(4-hydroxyphenyl)-1,1,1-trichloroethane affects the reaction [Cyclic AMP affects the expression of VASH1 mRNA] (PMID 19414516)
- 2,2-bis(4-hydroxyphenyl)-1,1,1-trichloroethane affects the reaction [Cyclic AMP affects the expression of VASH2 mRNA] (PMID 19414516)
- 2,2-bis(4-hydroxyphenyl)-1,1,1-trichloroethane affects the reaction [Cyclic AMP affects the expression of VAT1 mRNA] (PMID 19414516)
